Ras activation upon Ca2+ influx through NMDA receptor

Organism: Homo sapiens
Source: Reactome R-HSA-442982

Parent pathway: CREB1 phosphorylation through NMDA receptor-mediated activation of RAS signaling

Ca2+ influx through the NMDA receptor triggers RAS signaling through the activation of RAS guanyl nucleotide exchange factor RasGRF (Krapivinsky et al. 2003).
References, PMID: 14622581

Steps in order:

(1) Activation of RasGRF
After Ca2+ influx through the activated NMDA receptors, RASGRF1 homooligomers and heterooligomers with RASGRF2 are activated by binding to the Ca2+:Calmodulin complex (CALM1:4xCa2+) and by associating with the GluN1:GluN2B (GRIN1:GRIN2B) NMDA receptors through direct interaction between GluN2B and RASGRF1 (Anborgh et al. 1999, Krapivinsky et al. 2003).
Gly,D-Ser:L-Glu:GRIN1:GRIN2B NMDA receptors [plasma membrane] + CALM1:4xCa2+ [cytosol] + RASGRF1 oligomer [plasma membrane] => Gly,D-Ser:L-Glu:GRIN1:GRIN2B NMDA receptor:RASGRF1 oligomer:CALM1:4xCa2+ [plasma membrane]
Where:
  Gly,D-Ser:L-Glu:GRIN1:GRIN2B NMDA receptors = complex of 2 L-Glu, 2 Gly,D-Ser, GRIN1:GRIN2B NMDA receptors:PSD proteins
  L-Glu = L-glutamate(1-)
  Gly,D-Ser = any of Gly, D-Ser
  Gly = glycine zwitterion
  D-Ser = D-serine zwitterion
  GRIN1:GRIN2B NMDA receptors:PSD proteins = complex of LRRC7, GRIN1:GRIN2B NMDA receptors:DLG4:DLG1,DLG2,DLG3,DLG4:NEFL:ACTN2, CAMK2 dodecamer
  GRIN1:GRIN2B NMDA receptors:DLG4:DLG1,DLG2,DLG3,DLG4:NEFL:ACTN2 = complex of ACTN2 homodimer, GRIN1:GRIN2B NMDA receptors:DLG4:DLG1,DLG2,DLG3,DLG4:NEFL
  ACTN2 homodimer = complex of 2 ACTN2
  GRIN1:GRIN2B NMDA receptors:DLG4:DLG1,DLG2,DLG3,DLG4:NEFL = complex of GRIN1:GRIN2B NMDA receptors:DLG4:DLG1,DLG2,DLG3,DLG4, NEFL
  GRIN1:GRIN2B NMDA receptors:DLG4:DLG1,DLG2,DLG3,DLG4 = complex of GRIN1:GRIN2B NMDA receptors, DLG4, DLG1,DLG2,DLG3,DLG4
  GRIN1:GRIN2B NMDA receptors = any of NMDAR, GRIN1:GRIN2B:GRIN2D tri-heterotetramer
  NMDAR = complex of 2 GRIN1, 2 GRIN2B
  GRIN1:GRIN2B:GRIN2D tri-heterotetramer = complex of 2 GRIN1, GRIN2D, GRIN2B
  DLG1,DLG2,DLG3,DLG4 = any of DLG1 homotetramer, DLG2, DLG3, DLG4
  DLG1 homotetramer = complex of 4 DLG1
  CAMK2 dodecamer = complex of 12 CAMK2A,CAMK2B,(CAMK2D,CAMK2G)
  CAMK2A,CAMK2B,(CAMK2D,CAMK2G) = any of CAMK2A, CAMK2B, CAMK2D, CAMK2G
  CALM1:4xCa2+ = complex of 4 Ca2+, CALM1
  RASGRF1 oligomer = any of RASGRF1:RASGRF2 heterooligomer, RASGRF1 homooligomer
  RASGRF1:RASGRF2 heterooligomer = complex of 2 RASGRF2, 2 RASGRF1
  RASGRF1 homooligomer = complex of 4 RASGRF1
  Gly,D-Ser:L-Glu:GRIN1:GRIN2B NMDA receptor:RASGRF1 oligomer:CALM1:4xCa2+ = complex of Gly,D-Ser:L-Glu:GRIN1:GRIN2B NMDA receptors, CALM1:4xCa2+, RASGRF1 oligomer
References, PMID: 10373510, 14622581
Follows, from another pathway: Calcium binds calmodulin (in Inactivation, recovery and regulation of the phototransduction cascade)
Leads to: step 2
Leads on, in another pathway, to: RAS GEFs promote RAS nucleotide exchange (in RAF/MAP kinase cascade)

(2) NMDA-activated RASGRF1 activates RAS
Binding of RASGRF1 oligomers (Anborgh et al. 1999) to calcium-activated calmodulin (CALM1:4xCa2+) stimulates GDP to GTP exchange on RAS, resulting in RAS activation (Farnsworth et al. 1995). Binding of RASGRF1 to the GluN2B (GRIN2B, NR2B) subunit of NMDA receptors is needed for activation of RAS downstream of NDMA receptor activation (Krapivinsky et al. 2003).
Activated CaMKII can contribute to activation of RAS/RAF/MAPK signaling by phosphorylation of RAF1 (Salzano et al. 2012).
p21 RAS:GDP [plasma membrane] + GTP [cytosol] => GDP [cytosol] + p21 RAS:GTP [plasma membrane]
Catalyst: Gly,D-Ser:L-Glu:GRIN1:GRIN2B NMDA receptor:RASGRF1 oligomer:CALM1:4xCa2+ [plasma membrane], guanyl-nucleotide exchange factor activity
Where:
  p21 RAS:GDP = complex of GDP, mature p21 RAS
  mature p21 RAS = any of S-Farn-Me-PalmS KRAS4A, S-Farn-Me PalmS NRAS, S-Farn-Me-2xPalmS HRAS, S-Farn-Me KRAS4B
  S-Farn-Me-PalmS KRAS4A: with S-farnesyl-L-cysteine methyl ester at 186, S-palmitoyl-L-cysteine at 180
  S-Farn-Me PalmS NRAS: with S-farnesyl-L-cysteine methyl ester at 186, S-palmitoyl-L-cysteine at 181
  S-Farn-Me-2xPalmS HRAS: with S-farnesyl-L-cysteine methyl ester at 186, S-palmitoyl-L-cysteine at 181, S-palmitoyl-L-cysteine at 184
  S-Farn-Me KRAS4B: with S-farnesyl-L-cysteine methyl ester at 185
  p21 RAS:GTP = complex of GTP, mature p21 RAS
References, PMID: 10373510, 14622581, 7637786, 22592532

Participating genes (20): ACTN2, CALM1, CAMK2A, CAMK2B, CAMK2D, CAMK2G, DLG1, DLG2, DLG3, DLG4, GRIN1, GRIN2B, GRIN2D, HRAS, KRAS, LRRC7, NEFL, NRAS, RASGRF1, RASGRF2